aspirin
Metabolism Regulation Maps. Organism: Homo sapiens.

Steps:
1. arachidonate => PGG2 (catalysed by 2xCOX-2, 2xCOX-1)
2. arachidonate => 15R-HETE (catalysed by 2xCOX-2 {acetylated})
3. PGG2 => PGH2 (catalysed by 2xCOX-2, 2xCOX-1)
4. 2xCOX-1 + aspirin => 2xCOX-1 {acetylated} + salicylate
5. 2xCOX-2 + aspirin => 2xCOX-2 {acetylated} + salicylate

Genes: PTGS2, PTGS1

Small molecules and drugs: arachidonate, PGG2, PGH2, aspirin, salicylate, 15R-HETE